RBMS2 (RNA binding motif, single stranded interacting protein 2)
Signalling relations curated in SPIKE. Organism: Homo sapiens.

Interacts with: DIPK1B (Y2H) [PMID 16169070, 17145710]